Reaction: 2 malonyl-CoA (MNXM1106093) + 2 (S)-methylmalonyl-CoA (MNXM1107904) + Phenol palmitic acid ACP (MNXM5890) + 10 NADPH (MNXM738702) = 2 CO2 (MNXM13) + 10 NADP(+) (MNXM5) + 4 CoA (MNXM727276) + Phenolic phthiocerol precursor bound ACP (MNXM7641) + 5 H2O (WATER)
Not balanced or not checked.
Compounds:
- malonyl-CoA (MNXM1106093; chebi:57384), C24H33N7O19P3S, charge -5, SMILES CC(C)(COP(=O)([O-])OP(=O)([O-])OC[C@H]1O[C@@H](N2C=NC3=C2N=CN=C3N)[C@H](O)[C@@H]1OP(=O)([O-])[O-])[C@@H](O)C(=O)NCCC(=O)NCCSC(=O)CC(=O)[O-]
- (S)-methylmalonyl-CoA (MNXM1107904; chebi:57327), C25H35N7O19P3S, charge -5, SMILES C[C@@H](C(=O)[O-])C(=O)SCCNC(=O)CCNC(=O)[C@H](O)C(C)(C)COP(=O)([O-])OP(=O)([O-])OC[C@H]1O[C@@H](N2C=NC3=C2N=CN=C3N)[C@H](O)[C@@H]1OP(=O)([O-])[O-]
- Phenol palmitic acid ACP (MNXM5890; biggM:phdcaACP)
- NADPH (MNXM738702; chebi:57783), C21H26N7O17P3, charge -4, SMILES NC(=O)C1=CN([C@@H]2O[C@H](COP(=O)([O-])OP(=O)([O-])OC[C@H]3O[C@@H](N4C=NC5=C4N=CN=C5N)[C@H](OP(=O)([O-])[O-])[C@@H]3O)[C@@H](O)[C@H]2O)C=CC1
- CO2 (MNXM13; chebi:16526), CO2, charge 0, SMILES O=C=O
- NADP(+) (MNXM5; chebi:58349), C21H25N7O17P3, charge -3, SMILES NC(=O)C1=CC=C[N+]([C@@H]2O[C@H](COP(=O)([O-])OP(=O)([O-])OC[C@H]3O[C@@H](N4C=NC5=C4N=CN=C5N)[C@H](OP(=O)([O-])[O-])[C@@H]3O)[C@@H](O)[C@H]2O)=C1
- CoA (MNXM727276; chebi:57287), C21H32N7O16P3S, charge -4, SMILES CC(C)(COP(=O)([O-])OP(=O)([O-])OC[C@H]1O[C@@H](N2C=NC3=C2N=CN=C3N)[C@H](O)[C@@H]1OP(=O)([O-])[O-])[C@@H](O)C(=O)NCCC(=O)NCCS
- Phenolic phthiocerol precursor bound ACP (MNXM7641; biggM:prepphthACP)
- H2O (WATER; mnx:WATER), H2O, charge 0, SMILES [H]O[H]

The same reaction in each source database:
- BiGG: 2 CO2 CO2 + 4 Coenzyme A + 5 H2O H2O + 10 Nicotinamide adenine dinucleotide phosphate + Phenolic phthiocerol precursor bound ACP = 14 H+ + 2 Malonyl CoA C24H33N7O19P3S + 2 (S)-Methylmalonyl-CoA + 10 Nicotinamide adenine dinucleotide phosphate - reduced + Phenol palmitic acid ACP
- ModelSEED: 10 NADPH + 14 H+ + 2 Malonyl-CoA + 2 D-methylmalonyl-CoA + phenol palmitic acid ACP = 5 H2O + 10 NADP + 4 CoA + 2 CO2 + phenolic phthiocerol precursor bound ACP

Names: phenolic phthiocerol precursor synthesis; PREPTHS2

Source identifiers: BiGG PREPTHS2, ModelSEED rxn10708
MetaNetX MNXR188700
